UDP-N-acetyl-α-D-fucosamine biosynthesis

3 reactions in ModelSEED biochemistry, ordered through shared intermediates.

1. UDP-N-acetylglucosamine C-6 dehydratase (rxn23510): UDP-N-acetylglucosamine => H2O + UDP-2-acetamido-4-dehydro-2,6-dideoxyglucose. EC 4.2.1.135
2. unnamed reaction (rxn41689): NAD-P-OR-NOP + UDP-N-acetyl-alpha-D-fucosamine <=> H+ + UDP-2-acetamido-2,6-dideoxy-alpha-D-xylo-4-hexulose + NADH-P-OR-NOP
3. UDP-N-acetyl--D-glucosamine hydro-lyase (retaining, UDP-2-acetamido-2,6-dideoxy--D-xylo-hex-4-ulose-forming) (rxn44148): UDP-N-acetylglucosamine => H2O + UDP-2-acetamido-2,6-dideoxy-alpha-D-xylo-4-hexulose. EC 4.2.1.135

Classes: UDP-sugar Biosynthesis; Sugar Nucleotide Biosynthesis; Sugar Biosynthesis; Carbohydrate Biosynthesis

Contained in: superpathway of UDP-N-acetylglucosamine-derived O-antigen building blocks biosynthesis